# Bifunctional polynucleotide phosphatase/kinase (gene PNKP, UniProt Q96T60, HMDBP01284, locus 19q13.3-q13.4); also called 2'(3')-polynucleotidase, DNA 5'-kinase/3'-phosphatase, Polynucleotide 3'-phosphatase, Polynucleotide 5'-hydroxyl-kinase, Polynucleotide kinase-3'-phosphatase

Organism: Homo sapiens
Type: enzyme
EC: 3.1.3.32, 2.7.1.78
Location: Nucleus
General function: Involved in ATP binding
Specific function: Plays a key role in the repair of DNA damage, functioning as part of both the non-homologous end-joining (NHEJ) and base excision repair (BER) pathways. Through its two catalytic activities, PNK ensures that DNA termini are compatible with extension and ligation by either removing 3'-phosphates from, or by phosphorylating 5'-hydroxyl groups on, the ribose sugar of the DNA backbone.
Domains: PNK3P (PF08645)

## Reactions
A 3'-phosphopolynucleotide + Water = a polynucleotide + Phosphate (experimental data)
Adenosine triphosphate + 5'-dephospho-DNA = ADP+5'-phospho-DNA (experimental data)

## Associated metabolites
Phosphate; Adenosine triphosphate; ADP; Water

## Gene Ontology
Biological process: response to radiation; DNA damage response, detection of DNA damage; nucleotide-excision repair, DNA damage removal; DNA-dependent DNA replication; response to oxidative stress
Cellular component: nucleolus
Molecular function: double-stranded DNA binding; polynucleotide 3'-phosphatase activity; ATP-dependent polydeoxyribonucleotide 5'-hydroxyl-kinase activity; ATP binding; nucleotide kinase activity; endonuclease activity; damaged DNA binding

## References
PMID 15489334, PMID 18669648, PMID 19690332, PMID 17081983, PMID 19413330, PMID 17525332, PMID 15057824, PMID 10446192, PMID 10446193